MNXR122100: 25/26-hydroxycholesterol 7alpha-hydroxylase

Reaction: (25R)-cholest-5-en-3beta,7alpha,26-triol + an oxidized flavin + H2O = (25R)-cholest-5-ene-3beta,26-diol + a reduced flavin + O2
Not balanced or not checked.
Compounds:
- (25R)-cholest-5-en-3beta,7alpha,26-triol (MNXM1104086; chebi:76592), C27H46O3, charge 0, SMILES C[C@@H](CO)CCC[C@@H](C)[C@H]1CC[C@H]2[C@@H]3[C@H](O)C=C4C[C@@H](O)CC[C@]4(C)[C@H]3CC[C@]12C
- an oxidized flavin (MNXM729100; chebi:60531), C12H8N4O2*, charge -1, SMILES [*]N1C2=CC(C)=C(C)C=C2N=C2C(=O)[N-]C(=O)N=C21
- H2O (WATER; mnx:WATER), H2O, charge 0, SMILES [H]O[H]
- (25R)-cholest-5-ene-3beta,26-diol (MNXM1363872; chebi:76591), C27H46O2, charge 0, SMILES C[C@@H](CO)CCC[C@@H](C)[C@H]1CC[C@H]2[C@@H]3CC=C4C[C@@H](O)CC[C@]4(C)[C@H]3CC[C@]12C
- a reduced flavin (MNXM728238; chebi:62787), C12H11N4O2*, charge 0, SMILES [*]N1C2=CC(C)=C(C)C=C2NC2=C1NC(=O)NC2=O
- O2 (MNXM735438; chebi:15379), O2, charge 0, SMILES O=O
EC numbers: 1.14.14.29 (25/26-hydroxycholesterol 7alpha-hydroxylase)

The same reaction in each source database:
- MetaCyc RXN-7981: (25R)-26-hydroxycholesterol + a reduced [NADPH-hemoprotein reductase] + dioxygen => (25R)-7alpha,26-dihydroxycholesterol + an oxidized [NADPH-hemoprotein reductase] + H2O
